EC 3.2.1.37: xylan 1,4-beta-xylosidase (BRENDA) (part 9 of 11)
Reaction: Hydrolysis of (1->4)-beta-D-xylans, to remove successive D-xylose residues from the non-reducing termini

Protein in Saccharum officinarum: sugar cane [Chinen 1982]
Substrates and products in Saccharum officinarum: o-nitrophenyl beta-D-xylopyranoside + H2O -> o-nitrophenol + beta-D-xylopyranose [Chinen 1982]; p-nitrophenyl beta-D-xylopyranoside + H2O -> p-nitrophenol + beta-D-xylopyranose (more rapidly hydrolyzed than o-nitrophenyl beta-D-xylopyranoside) [Chinen 1982]
Inhibitors (-) in Saccharum officinarum: Ag+ (non-competitive inhibition) [Chinen 1982]; beta-D-xylose (competitive inhibition) [Chinen 1982]; Hg2+ (competitive inhibition) [Chinen 1982]
KM in Saccharum officinarum: 2.05 mM for p-nitrophenyl beta-D-xylopyranoside [Chinen 1982]
Specific activity in Saccharum officinarum: 3.8 µmol/min/mg [Chinen 1982]
Source tissue in Saccharum officinarum: stem [Chinen 1982]
Post-translational modification in Saccharum officinarum: glycoprotein (13.5% carbohydrate moiety, arabinose, galactose residues) [Chinen 1982]
Subunits in Saccharum officinarum: monomer (1 * 62000, SDS-PAGE, gel filtration) [Chinen 1982]
Molecular weight in Saccharum officinarum: 62000 Da (SDS-PAGE, gel filtration) [Chinen 1982]
pH optimum in Saccharum officinarum: 4.8 [Chinen 1982]
Temperature optimum in Saccharum officinarum: 75 °C [Chinen 1982]
Thermal stability in Saccharum officinarum: 70 °C (fully active within 1 h in the presence of 0.1% D-xylose) [Chinen 1982]
Stability in Saccharum officinarum: xylose protects against thermal inactivation [Chinen 1982]
Oxidation stability in Saccharum officinarum: sensitive to photooxidation [Chinen 1982]
Purification in Saccharum officinarum: to homogeneity by heat treatment, chromatography steps [Chinen 1982]

Protein in Acetivibrio clariflavus: studied in [Geng 2017]
Substrates and products in Acetivibrio clariflavus: 4-nitrophenyl alpha-D-xylopyranoside + H2O -> 4-nitrophenol + beta-D-xylopyranose [Geng 2017]; corncob xylan + H2O -> D-xylose + ? [Geng 2017]; xylobiose + H2O -> 2 D-xylose (the enzyme is highly active on xylobiose) [Geng 2017]; xylotetraose + H2O -> xylotriose + D-xylose [Geng 2017]; xylotriose + H2O -> xylobiose + D-xylose [Geng 2017]
Inhibitors (-) in Acetivibrio clariflavus: D-xylose [Geng 2017]
IC50 in Acetivibrio clariflavus: 100 mM for D-xylose (at pH 6.0 and 60°C) [Geng 2017]
KM in Acetivibrio clariflavus: 4.97 mM for xylobiose (at pH 6.0 and 60°C) [Geng 2017]
Subunits in Acetivibrio clariflavus: x * 47000, recombinant enzyme, SDS-PAGE [Geng 2017]
pH optimum in Acetivibrio clariflavus: 6 [Geng 2017]
Temperature optimum in Acetivibrio clariflavus: 60 °C [Geng 2017]
Temperature range in Acetivibrio clariflavus: 40-70 °C (about 45% activity at 40°C, about 70% activity at 50°C, about 85% activity at 55°C, 100% activity at 60°C, about 90% activity at 65°C, about 45% activity at 70°C) [Geng 2017]
Thermal stability in Acetivibrio clariflavus: 55-60 °C (the enzyme retains 94.4% activity after incubation at 55°C for 1 h and 75.4% activity at 60°C for 1 h) [Geng 2017]
Cloning in Acetivibrio clariflavus: expressed in Escherichia coli BL21 cells [Geng 2017]
Purification in Acetivibrio clariflavus: HisTrap column chromatography [Geng 2017]
Names used in Acetivibrio clariflavus: beta-xylosidase [Geng 2017]; Xyl43C [Geng 2017]

Protein in Pomacea canaliculata: apple snail [Hirata 1996]
Natural substrates and products in Pomacea canaliculata: beta-1,3-xylan + H2O -> beta-D-xylose + ? (complete hydrolysis after prolonged incubation) [Hirata 1996]; beta-1,4-xylan + H2O -> beta-D-xylose + ? (complete hydrolysis after prolonged incubation) [Hirata 1996]
Substrates and products in Pomacea canaliculata: Manalpha(1-6)[Manalpha(1-3)Xylbeta(1-2)]Manbeta(1-4)GlcNAcbeta(1-4)[Fucalpha(1-3)]GlcNAc--pyridylaminoside + H2O -> beta-D-xylose + Manalpha(1-6)[Manalpha(1-3)]Manbeta(1-4)GlcNAcbeta(1-4)[Fucalpha(1-3)]GlcNAc-pyridylaminoside (complete hydrolysis) [Hirata 1996]; p-nitrophenyl beta-D-xyloside + H2O -> p-nitrophenol + beta-D-xylose [Hirata 1996]; Xylbeta(1-2)Manbeta(1-4)GlcNAcbeta(1-4)[Fucalpha(1-3)]GlcNAc-pyridylaminoside + H2O -> beta-D-xylose + Manbeta(1-4)GlcNAcbeta(1-4)[Fucalpha(1-3)]GlcNAc-pyridylaminoside (complete hydrolysis) [Hirata 1996]; [Manalpha(1-6)Manalpha(1-3)Xylbeta(1-2)]Manbeta(1-4)GlcNAcbeta(1-4)[Fucalpha(1-3)]GlcNAc-pyridylaminoside + H2O -> beta-D-xylose + [Manalpha(1-6)Manalpha(1-6)]Manbeta(1-4)GlcNAcbeta(1-4)[Fucalpha(1-3)]GlcNAc-pyridylaminoside (50% hydrolysis) [Hirata 1996]
Inhibitors (-) in Pomacea canaliculata: p-chloromercuribenzoate (29% inhibition at 1 mM) [Hirata 1996]
Specific activity in Pomacea canaliculata: 0.95 µmol/min/mg [Hirata 1996]
Source tissue in Pomacea canaliculata: viscus [Hirata 1996]
Post-translational modification in Pomacea canaliculata: glycoprotein (4.6% sugar content) [Hirata 1996]
Subunits in Pomacea canaliculata: monomer (1 * 85000-96000, SDS-PAGE, sedimentation coefficient) [Hirata 1996]
Molecular weight in Pomacea canaliculata: 85000-96000 Da (SDS-PAGE, sedimentation coefficient) [Hirata 1996]
pH optimum in Pomacea canaliculata: 3.6 [Hirata 1996]
pH stability in Pomacea canaliculata: 4-10 (unstable below pH 3, activity lost at pH 2) [Hirata 1996]
Thermal stability in Pomacea canaliculata: 60 °C (stable up to within 3 min) [Hirata 1996]
Purification in Pomacea canaliculata: to homogeneity by 4step chromatography techniques [Hirata 1996]

Protein in Enterobacter ludwigii: W0BU85 [Zhang 2018]
Substrates and products in Enterobacter ludwigii: 4-nitrophenyl beta-D-xyloside + H2O -> 4-nitrophenol + beta-D-xylose [Zhang 2018]
Metals and ions in Enterobacter ludwigii: Ca2+ (2 mM, about 1.8fold activation of N-terminal His-tagged fusions protein, about 2.2fold activation of C-terminal His-tagged fusions protein) [Zhang 2018]
Inhibitors (-) in Enterobacter ludwigii: Mg2+ (2 mM, about 60% inhibition of N-terminal His-tagged fusions protein, about 55% inhibition of C-terminal His-tagged fusions protein) [Zhang 2018]
KM in Enterobacter ludwigii: 1.55 mM for 4-nitrophenyl beta-D-xyloside (pH 7.0, 50°C, N-terminal His-tagged fusions protein) [Zhang 2018]; 2.8 mM for 4-nitrophenyl beta-D-xyloside (pH 7.0, 50°C, C-terminal His-tagged fusions protein) [Zhang 2018]
kcat in Enterobacter ludwigii: 6.94 s-1 for 4-nitrophenyl beta-D-xyloside (pH 7.0, 50°C, C-terminal His-tagged fusions protein) [Zhang 2018]; 8.51 s-1 for 4-nitrophenyl beta-D-xyloside (pH 7.0, 50°C, N-terminal His-tagged fusions protein) [Zhang 2018]
kcat/KM in Enterobacter ludwigii: 2.48 mM-1 s-1 for 4-nitrophenyl beta-D-xyloside (pH 7.0, 50°C, C-terminal His-tagged fusions protein) [Zhang 2018]; 5.49 mM-1 s-1 for 4-nitrophenyl beta-D-xyloside (pH 7.0, 50°C, N-terminal His-tagged fusions protein) [Zhang 2018]
Molecular weight in Enterobacter ludwigii: 61290 Da (calculated from sequence) [Zhang 2018]
pH optimum in Enterobacter ludwigii: 7 [Zhang 2018]
pH range in Enterobacter ludwigii: 6.8-8 (at pH values ranging from pH 6.8 to 8.0, the relative activities are preserved at levels greater than 80%) [Zhang 2018]
Temperature optimum in Enterobacter ludwigii: 40 °C [Zhang 2018]
Temperature range in Enterobacter ludwigii: 20-45 °C (20°C: about 40% of maximal activity, 45°C: about 60% of maximal activity) [Zhang 2018]
pI in Enterobacter ludwigii: 5.41 (calculated from sequence) [Zhang 2018]
Cloning in Enterobacter ludwigii: full-length protein is expressed in Escherichia coli as an N-terminal or C-terminal His-tagged fusions protein [Zhang 2018]

Protein in Dictyoglomus thermophilum: studied in [Li 2018b]
Substrates and products in Dictyoglomus thermophilum: 4-nitrophenyl alpha-L-arabinofuranoside + H2O -> 4-nitrophenol + alpha-L-arabinofuranose (activity is lower compared to 4-nitrophenyl-beta-D-xylopyranoside) [Li 2018b]; 4-nitrophenyl beta-D-glucopyranoside + H2O -> 4-nitrophenol + beta-D-glucopyranose (activity is lower compared to 4-nitrophenyl-beta-D-xylopyranoside) [Li 2018b]; 4-nitrophenyl beta-D-xylopyranoside + H2O -> 4-nitrophenol + beta-D-xylopyranose [Li 2018b]; no activity towards 4-nitrophenyl beta-D-galactopyranoside, 4-nitrophenyl alpha-L-arabinofuranoside, 4-nitrophenyl alpha-L-rhamnopyranoside or 2-nitrophenyl beta-D-glucopyranoside [Li 2018b]
Activators (+) in Dictyoglomus thermophilum: methanol (activity is completely unaffected by low concentration of methanol and even enhanced by the concentration of methanol below 25%) [Li 2018b]
Subunits in Dictyoglomus thermophilum: x * 55000, SDS-PAGE [Li 2018b]
Molecular weight in Dictyoglomus thermophilum: 55000 Da (SDS-PAGE) [Li 2018b]
pH optimum in Dictyoglomus thermophilum: 6 [Li 2018b]
pH range in Dictyoglomus thermophilum: 4.5-6 (pH 4.5: about 65% of maximal activity, pH 6.0: about 40% of maximal activity) [Li 2018b]
Temperature optimum in Dictyoglomus thermophilum: 75 °C [Li 2018b]
Temperature range in Dictyoglomus thermophilum: 70-90 °C (70°C: about 50% of maximal activity, 90°C: about 65% of maximal activity) [Li 2018b]
Thermal stability in Dictyoglomus thermophilum: 75 °C (180 min, about 10% loss of activity) [Li 2018b]
Cloning in Dictyoglomus thermophilum: heterologously expressed in Escherichia coli BL21 (DE3) [Li 2018b]
Application in Dictyoglomus thermophilum: biotechnology (a method for bioconversion of 3-O-beta-D-xylopyranosyl-6-O-beta-D-glucopyranosyl-cycloastragenol into cycloastragenol is optimized. A green and efficient biotransformation method is established for 3-O-beta-D-xylopyranosyl-6-O-beta-D-glucopyranosyl-cycloastragenol using beta-glucosidase Dth3 and beta-xylosidase Xln-DT) [Li 2018b]
Names used in Dictyoglomus thermophilum: beta-xylosidase [Li 2018b]; Xln-DT [Li 2018b]

Protein in Thermobifida fusca: studied in [Bachmann 1989]
Substrates and products in Thermobifida fusca: p-nitrophenyl beta-D-xylopyranoside + H2O -> p-nitrophenol + beta-D-xylopyranose [Bachmann 1989]
Inhibitors (-) in Thermobifida fusca: beta-D-xylose (Ki: 19 mM) [Bachmann 1989]
Ki in Thermobifida fusca: 19 mM for beta-D-xylose [Bachmann 1989]
KM in Thermobifida fusca: 0.89 mM for p-nitrophenyl beta-D-xylopyranoside [Bachmann 1989]
Specific activity in Thermobifida fusca: 8 µmol/min/mg [Bachmann 1989]
Localisation in Thermobifida fusca: extracellular [Bachmann 1989]
Source tissue in Thermobifida fusca: cell culture [Bachmann 1989]
Subunits in Thermobifida fusca: trimer (3 * 56000, SDS-PAGE) [Bachmann 1989]
Molecular weight in Thermobifida fusca: 56000 Da (3 * 56000, SDS-PAGE) [Bachmann 1989]; 168000 Da (gel filtration, SDS-PAGE) [Bachmann 1989]
pH range in Thermobifida fusca: 5-9 (fully active within) [Bachmann 1989]
Temperature range in Thermobifida fusca: 40-60 °C (maximum activity within) [Bachmann 1989]
pH stability in Thermobifida fusca: 6-8 (stable within at room temperature) [Bachmann 1989]
Thermal stability in Thermobifida fusca: 60 °C (activity decreases above) [Bachmann 1989]
Purification in Thermobifida fusca: to homogeneity by 2step chromatography [Bachmann 1989]

Protein in Humicola insolens: studied in [Mozolowski 2009]
Substrates and products in Humicola insolens: 4-nitrophenyl beta-D-xylopyranoside + H2O -> 4-nitrophenol + D-xylopyranose [Mozolowski 2009]; no substrate: 4-nitrophenyl-alpha-L-arabinofuranoside [Mozolowski 2009]; xylobiose + H2O -> 2 D-xylose [Mozolowski 2009]; xylotriose + H2O -> 3 D-xylose [Mozolowski 2009]
Metals and ions in Humicola insolens: Ca2+ (10-20% stimulation) [Mozolowski 2009]; Mg2+ (10-20% stimulation) [Mozolowski 2009]
Activators (+) in Humicola insolens: Triton X-100 (10-20% stimulation) [Mozolowski 2009]
Inhibitors (-) in Humicola insolens: Cu2+ (90% inhibition) [Mozolowski 2009]
KM in Humicola insolens: 1.74 mM for 4-nitrophenyl-beta-D-xylopyranoside (pH 5.6, 40°C) [Mozolowski 2009]
Subunits in Humicola insolens: dimer (1 * 68000, catalytic subunit, 1 * 17000, carbohydrate binding subunit, SDS-PAGE) [Mozolowski 2009]
Molecular weight in Humicola insolens: 17000 Da (1 * 68000, catalytic subunit, 1 * 17000, carbohydrate binding subunit, SDS-PAGE) [Mozolowski 2009]; 68000 Da (1 * 68000, catalytic subunit, 1 * 17000, carbohydrate binding subunit, SDS-PAGE) [Mozolowski 2009]; 84000 Da (analytical ultracentrifugation) [Mozolowski 2009]; 92200 Da (sedimentation velocity analysis) [Mozolowski 2009]
Temperature optimum in Humicola insolens: 70 °C [Mozolowski 2009]

Protein in Brunfelsia pauciflora var. calycina: studied in [Dong 2019]
Substrates and products in Brunfelsia pauciflora var. calycina: 4-nitrophenyl beta-D-galactopyranoside + H2O -> 4-nitrophenol + beta-D-galactose [Dong 2019]; 4-nitrophenyl beta-D-xylopyranoside + H2O -> 4-nitrophenol + beta-D-xylose (39.36% of the activitzy compared to 4-nitrophenyl beta-D-galactopyranoside) [Dong 2019]; anthocyanin + H2O -> ? (the enzyme catalyzes the degradation of an anthocyanin component of Brunfelsia calycina, and the release of xylose and galactose due to hydrolysis of glycosidic bonds by BcXyl is detected) [Dong 2019]; no activity to 4-nitrophenyl beta-D-glucopyranoside or 4-nitrophenyl-beta-D-mannopyranoside. Based on fragment sequences of the enzyme detected by tandem mass spectrometry and their identical hits from other plant species the purified enzyme is a beta-xylosidase [Dong 2019]
Inhibitors (-) in Brunfelsia pauciflora var. calycina: Ag+ (1 mM, 88% inhibition) [Dong 2019]; D-gluconate (1 mM, 87% inhibition) [Dong 2019]; Hg2+ (1 mM, 40% inhibition) [Dong 2019]; 10 mM Mg2+, Cu2+, Mn2+ and Ca2+ show no inhibition [Dong 2019]
Function in Brunfelsia pauciflora var. calycina: physiological function (the enzyme catalyzes the degradation of an anthocyanin component of Brunfelsia calycina, and the release of xylose and galactose due to hydrolysis of glycosidic bonds by BcXyl is detected. The enzyme is activated at the stage at which the rapid anthocyanin degradation occurrs) [Dong 2019]
Source tissue in Brunfelsia pauciflora var. calycina: flower [Dong 2019]
pH optimum in Brunfelsia pauciflora var. calycina: 5 [Dong 2019]
pH range in Brunfelsia pauciflora var. calycina: 4-6 (pH 4.0: about 45% of maximal activity, pH 6.0: about 62% of maximal activity) [Dong 2019]
Temperature optimum in Brunfelsia pauciflora var. calycina: 40 °C [Dong 2019]
Temperature range in Brunfelsia pauciflora var. calycina: 30-50 °C (30°C: about 55% of maximal activity, 50°C: about 75% of maximal activity) [Dong 2019]
Names used in Brunfelsia pauciflora var. calycina: BcXyl [Dong 2019]

Protein in Thermomyces dupontii: studied in [Guerfali 2009]
Substrates and products in Thermomyces dupontii: 2 D-xylose <=> xylobiose + H2O (product: and higher xylooligosaccharides, immobilized enzyme in presence of high concentration of xylose) [Guerfali 2009]; 4-nitrophenyl beta-D-xylopyranoside + H2O -> 4-nitrophenol + beta-D-xylose [Guerfali 2009]
Metals and ions in Thermomyces dupontii: Ca2+ (5 mM, 45% stimulation of native enzyme, 20% of immobilized enzyme) [Guerfali 2009]; Co2+ (5 mM, 22% stimulation of native enzyme, 11% of immobilized enzyme) [Guerfali 2009]; Mn2+ (5 mM, 30% stimulation of native enzyme, 28% of immobilized enzyme) [Guerfali 2009]
Inhibitors (-) in Thermomyces dupontii: Cu2+ (5 mM, 70% residual activity of native enzyme, 96% of immobilized enzyme) [Guerfali 2009]; EDTA (5 mM, 55% residual activity of native enzyme, 63% of immobilized enzyme) [Guerfali 2009]; Fe2+ (5 mM, 20% residual activity of native enzyme, 42% of immobilized enzyme) [Guerfali 2009]; Hg2+ (5 mM, 49% residual activity of native enzyme, 64% of immobilized enzyme) [Guerfali 2009]; SDS (5 mM, 44% residual activity of native enzyme, 65% of immobilized enzyme) [Guerfali 2009]; Zn2+ (5 mM, 34% residual activity of native enzyme, 56% of immobilized enzyme) [Guerfali 2009]
KM in Thermomyces dupontii: 2.37 mM for 4-nitrophenyl-beta-D-xylopyranoside (native enzyme, pH 7.0, 50°C) [Guerfali 2009]; 3.42 mM for 4-nitrophenyl-beta-D-xylopyranoside (immobilized enzyme, pH 7.0, 50°C) [Guerfali 2009]
Application in Thermomyces dupontii: synthesis (immobilization of enzyme on chitosan as best support material gives immobilization and activity yields of 94% and 87%, respectively, of initial activity, and also provides the highest stability, retaining 94% of its initial activity even after being recycled 25times. Maximal activity of immobilized enzyme is achieved at pH 8.0 and 53°C, whereas that for the free enzyme is obtained at pH 7.0 and 50°C. The immobilized enzyme is more thermostable than the free beta-xylosidase. Km values of the free enzyme increases from 2.37 mM to 3.42 mM at the immobilized state. Immobilized enzyme catalyzes the reverse hydrolysis reaction, forming xylooligosaccharides in the presence of a high concentration of xylose. Co-immobilized of beta-xylosidase and xylanase on chitosan leads to a continuous hydrolysis of 3% oat spelt xylan at 50°C and better hydrolysis yields and higher amount of xylose are obtained) [Guerfali 2009]

Protein in Halalkalibacterium halodurans: isoform xylB [Muzard 2009]
Substrates and products in Halalkalibacterium halodurans: 4-nitrophenyl beta-D-xylopyranoside + H2O -> 4-nitrophenol + beta-D-xylose [Muzard 2009]; enzyme has transxylosylation activity leading to formation of O-glycosidic linkages as in 4-nitrophenyl-3-O-beta-D-xylopyranosyl-beta-D-xylopyranoside, 4-nitrophenyl-2-O-beta-D-xylopyranosyl-beta-D-xylopyranoside, 4-nitrophenyl-(4-O-beta-D-xylopyranosyl-2-O-beta-D-xylopyranosyl)-beta-D-xylopyranoside from substrate 4-nitrophenyl-beta-D-xylopyranoside. Compared to xylobiose, xylotriose is a better donor molecule for XylB-mediated transxylosylation of primary alcohols presenting chain length from 1- to 5-carbon atoms [Muzard 2009]; wheat bran + H2O -> D-xylose + ? [Muzard 2009]; xylobiose + H2O -> 2 D-xylose [Muzard 2009]; xylotriose + H2O -> 3 D-xylose [Muzard 2009]
KM in Halalkalibacterium halodurans: 8.61 mM for 4-nitrophenyl-beta-D-xylopyranoside (45°C) [Muzard 2009]; 37.3 mM for xylotriose (45°C) [Muzard 2009]; 80.14 mM for xylobiose (45°C) [Muzard 2009]
kcat in Halalkalibacterium halodurans: 0.32 s-1 for xylobiose (45°C) [Muzard 2009]; 4.91 s-1 for xylotriose (45°C) [Muzard 2009]; 5.26 s-1 for 4-nitrophenyl-beta-D-xylopyranoside (45°C) [Muzard 2009]
kcat/KM in Halalkalibacterium halodurans: 0.004 mM-1 s-1 for xylobiose (45°C) [Muzard 2009]; 0.132 mM-1 s-1 for xylotriose (45°C) [Muzard 2009]; 0.6 mM-1 s-1 for 4-nitrophenyl-beta-D-xylopyranoside (45°C) [Muzard 2009]

Protein in Rhizophlyctis rosea: A0A2U8LMQ1 [Huang 2019]
Substrates and products in Rhizophlyctis rosea: 4-nitrophenyl alpha-L-arabinofuranoside + H2O -> 4-nitrophenol + alpha-L-arabinofuranose (low activity) [Huang 2019]; 4-nitrophenyl beta-D-xylopyranoside + H2O -> 4-nitrophenol + beta-D-xylopyranose [Huang 2019]
Inhibitors (-) in Rhizophlyctis rosea: D-xylose (this enzyme shows low product inhibition and retained 51% activity in the presence of 100 mM xylose) [Huang 2019]
KM in Rhizophlyctis rosea: 1.34 mM for 4-nitrophenyl beta-D-xylopyranoside (25°C, pH 7.0) [Huang 2019]
kcat in Rhizophlyctis rosea: 21.2 s-1 for 4-nitrophenyl beta-D-xylopyranoside (25°C, pH 7.0) [Huang 2019]
Post-translational modification in Rhizophlyctis rosea: there is no predicted N-glycosylation site for RrXyl43A [Huang 2019]
Molecular weight in Rhizophlyctis rosea: 39000 Da (calculated from sequence) [Huang 2019]
pH optimum in Rhizophlyctis rosea: 7 [Huang 2019]
Temperature optimum in Rhizophlyctis rosea: 25 °C [Huang 2019]
pH stability in Rhizophlyctis rosea: 5-8 (stable) [Huang 2019]
Thermal stability in Rhizophlyctis rosea: 40 °C (1 h, 72% residual activity) [Huang 2019]
Cloning in Rhizophlyctis rosea: heterologously expressed in Pichia pastoris [Huang 2019]
Names used in Rhizophlyctis rosea: GH43 xylosidase [Huang 2019]; RrXyl43A [Huang 2019]

Protein in Paenibacillus terrae: studied in [Kim 2018]
Substrates and products in Paenibacillus terrae: 4-nitrophenyl beta-D-xylopyranoside + H2O -> 4-nitrophenol + beta-D-xylopyranose [Kim 2018]; xylobiose + H2O -> 2 beta-D-xylose [Kim 2018]
KM in Paenibacillus terrae: for xylobiose (Km-value: 6.42 mg/ml, 40°C, pH) [Kim 2018]
Subunits in Paenibacillus terrae: x * 65000, SDS-PAGE [Kim 2018]
Molecular weight in Paenibacillus terrae: 65000 Da (SDS-PAGE) [Kim 2018]
pH optimum in Paenibacillus terrae: 6 [Kim 2018]
pH range in Paenibacillus terrae: 5-8 (pH 5.0: about 50% of maximal activity, pH 7.0: about 90% of maximal activity, pH 8.0: about 80% of maximal activity) [Kim 2018]
Temperature optimum in Paenibacillus terrae: 50 °C [Kim 2018]
Temperature range in Paenibacillus terrae: 30-60 °C (30°C: about 20% of maximal activity, 60°C: about 60% of maximal activity) [Kim 2018]
Thermal stability in Paenibacillus terrae: 50 °C (stable for at least 24 h) [Kim 2018]
Cloning in Paenibacillus terrae: expression in Escherichia coli BL21 [Kim 2018]
Application in Paenibacillus terrae: biofuel production (the enzyme has great potential for applications in the bioconversion of lignocellulose to sugars, fuel ethanol and chemicals) [Kim 2018]
Names used in Paenibacillus terrae: 1,4-beta-D-xylosidase [Kim 2018]; Pae1263 [Kim 2018]

Protein in Fragaria x ananassa: Xyl1 (Q6RXY3) (hybrid) [Martinez 2004]
Natural substrates and products in Fragaria x ananassa: hemicellulose xylogalacturonan + H2O -> hemicellulose xylogalacturonan + beta-D-xylose (the enzyme is involved in reduction of hemicellulose glycan polymers during fruit ripening) [Martinez 2004]
Substrates and products in Fragaria x ananassa: 4-nitrophenyl beta-D-xylopyranoside + H2O -> 4-nitrophenol + beta-D-xylose [Martinez 2004]; hemicellulose xylogalacturonan + H2O -> hemicellulose xylogalacturonan + beta-D-xylose (release of single beta-D-xylose monomer from the xylogalacturonan backbone of hemicellulose) [Martinez 2004]
Source tissue in Fragaria x ananassa: achene (low expression level) [Martinez 2004]; fruit (enzyme expression during fruit ripening, overview) [Martinez 2004]; tissue specific expression analysis [Martinez 2004]; ovary (low expression level) [Martinez 2004]; receptacle (high expression level) [Martinez 2004]
pH optimum in Fragaria x ananassa: 6 (assay at) [Martinez 2004]
Temperature optimum in Fragaria x ananassa: 55 °C (assay at) [Martinez 2004]
Cloning in Fragaria x ananassa: gene xyl1, cDNA library construction, DNA and amino acid sequence determination and analysis, phylogenetic analysis [Martinez 2004]
Names used in Fragaria x ananassa: beta-xylosidase [Martinez 2004]; XYL1 [Martinez 2004]

Protein in Scheffersomyces stipitis: mutant strain NP54376 exhibiting high xylanolytic activity when grown on various xylan sources, maximal enzyme production by growth on xylan as the sole carbon source [Basaran 2008]
Substrates and products in Scheffersomyces stipitis: no substrate: cellulose, starch, maltose, cellobiose [Basaran 2008]; p-nitrophenyl beta-D-xylopyranoside + H2O -> p-nitrophenol + beta-D-xylopyranose [Basaran 2008]; xylo-oligosaccharides + H2O -> xylobiose + ? (product: major hydrolysis product) [Basaran 2008]; xylobiose + H2O -> 2 D-xylose [Basaran 2008]
Inhibitors (-) in Scheffersomyces stipitis: 2-mercaptoethanol (complete inhibition) [Basaran 2008]; Fe3+ (80% inhibition) [Basaran 2008]
KM in Scheffersomyces stipitis: 1.6 mM for p-nitrophenyl beta-D-xylopyranoside (pH 5.0, 45°C) [Basaran 2008]
Localisation in Scheffersomyces stipitis: extracellular [Basaran 2008]
Source tissue in Scheffersomyces stipitis: culture fluid [Basaran 2008]
pH optimum in Scheffersomyces stipitis: 5 [Basaran 2008]
Temperature optimum in Scheffersomyces stipitis: 45 °C [Basaran 2008]
pH stability in Scheffersomyces stipitis: 3.5-7.2 [Basaran 2008]
Thermal stability in Scheffersomyces stipitis: 60 °C (30 min, stable) [Basaran 2008]

Protein in Trichocladium griseum: production of enzyme when grown in liquid-state cultures on media containing oat spelt xylan as the carbon source [Iembo 2006]
Substrates and products in Trichocladium griseum: 4-nitrophenyl beta-D-xylopyranoside + H2O -> 4-nitrophenol + beta-D-xylopyranose [Iembo 2006]; no substrate: xylan, beta-mannan, carboxymethyl cellulose, filter paper, 4-nitrophenyl-beta-D-glucopyranoside [Iembo 2006]
Inhibitors (-) in Trichocladium griseum: D-xylose (slight inhibition) [Iembo 2006]
KM in Trichocladium griseum: 1.37 mM for 4-nitrophenyl-beta-D-xylopyranoside (pH 6.5, 55°C) [Iembo 2006]
Specific activity in Trichocladium griseum: 19.6 µmol/min/mg (pH 6.5, 55°C) [Iembo 2006]
Subunits in Trichocladium griseum: monomer (1 * 50000, SDS-PAGE) [Iembo 2006]
Molecular weight in Trichocladium griseum: 37000 Da (MALDI-TOF) [Iembo 2006]; 50000 Da (1 * 50000, SDS-PAGE) [Iembo 2006]
pH optimum in Trichocladium griseum: 6.5 [Iembo 2006]
Temperature optimum in Trichocladium griseum: 55 °C [Iembo 2006]
pH stability in Trichocladium griseum: 6.5 (6 h, 50°C, 80% residual activity) [Iembo 2006]; 8.8 (6 h, 50°C, 60% residual activity) [Iembo 2006]
Thermal stability in Trichocladium griseum: 55 °C (4 h, 50% residual activity) [Iembo 2006]

Protein in Bifidobacterium adolescentis: studied in [Lagaert 2010]
Substrates and products in Bifidobacterium adolescentis: 4-nitrophenyl beta-D-xylopyranoside + H2O -> 4-nitrophenol + beta-D-xylopyranose (substrate for isoform AbfA) [Lagaert 2010]
Subunits in Bifidobacterium adolescentis: x * 60000, recombinant isoform AXH-d3, SDS-PAGE [Lagaert 2010]; x * 63000, recombinant isoform AbfA, SDS-PAGE [Lagaert 2010]; x * 87000, recombinant isoform AbfB, SDS-PAGE [Lagaert 2010]
Molecular weight in Bifidobacterium adolescentis: 60000 Da (x * 60000, recombinant isoform AXH-d3, SDS-PAGE) [Lagaert 2010]; 63000 Da (x * 63000, recombinant isoform AbfA, SDS-PAGE) [Lagaert 2010]; 87000 Da (x * 87000, recombinant isoform AbfB, SDS-PAGE) [Lagaert 2010]
Cloning in Bifidobacterium adolescentis: expressed in Escherichia coli BL21(DE3) cells [Lagaert 2010]
Purification in Bifidobacterium adolescentis: HisTrap column chromatography [Lagaert 2010]
Names used in Bifidobacterium adolescentis: AbfA (recombinant isoform) [Lagaert 2010]; AbfB (recombinant isoform) [Lagaert 2010]; alpha-L-arabinofuranosidase [Lagaert 2010]; AXH-d3 (recombinant isoform) [Lagaert 2010]

Protein in Neurospora crassa: studied in [Deshpande 1986]
Natural substrates and products in Neurospora crassa: xylan + H2O -> beta-D-xylose + ? (complete degration of xylan requires synergistic action of two types of enzyme, endo-1,4-xylanase to form xylooligosaccharides and beta-D-xylosidase, which hydrolyses xylooligosaccharides to xylose) [Deshpande 1986]; xylo-oligosaccharides + H2O -> beta-D-xylose + ? (high transferase activity) [Deshpande 1986]
Substrates and products in Neurospora crassa: p-nitrophenyl beta-D-xyloside + H2O -> p-nitrophenol + beta-D-xylose [Deshpande 1986]
KM in Neurospora crassa: 0.05 mM for p-nitrophenyl beta-D-xyloside [Deshpande 1986]
Specific activity in Neurospora crassa: 0.26 µmol/min/mg [Deshpande 1986]
Localisation in Neurospora crassa: extracellular [Deshpande 1986]
Source tissue in Neurospora crassa: cell culture [Deshpande 1986]
Subunits in Neurospora crassa: monomer (1 * 83000, SDS-PAGE, native PAGE) [Deshpande 1986]
Molecular weight in Neurospora crassa: 83000 Da (native PAGE, SDS-PAGE) [Deshpande 1986]
pH optimum in Neurospora crassa: 4.5-5 [Deshpande 1986]
Temperature optimum in Neurospora crassa: 55 °C [Deshpande 1986]
Purification in Neurospora crassa: to homogeneity by isoelectric focusing, preparative electrophoresis [Deshpande 1986]

Protein in Parageobacillus thermantarcticus: studied in [Lama 2004]
Substrates and products in Parageobacillus thermantarcticus: o-nitrophenyl-beta-D-xylopyranoside + H2O -> o-nitrophenol + beta-D-xylopyranose [Lama 2004]; p-nitrophenyl-beta-D-xylopyranoside + H2O -> p-nitrophenol + beta-D-xylopyranose [Lama 2004]
KM in Parageobacillus thermantarcticus: 0.5 mM for p-nitrophenyl-beta-D-xylopyranoside (pH 6.0, 70°C) [Lama 2004]; 1.28 mM for o-nitrophenyl-beta-D-xylopyranoside (pH 6.0, 70°C) [Lama 2004]
Specific activity in Parageobacillus thermantarcticus: 160 µmol/min/mg (pH 6.0, 70°C) [Lama 2004]
Subunits in Parageobacillus thermantarcticus: dimer (2 * 75000, SDS-PAGE) [Lama 2004]
Molecular weight in Parageobacillus thermantarcticus: 75000 Da (2 * 75000, SDS-PAGE) [Lama 2004]; 150000 Da (gel filtration) [Lama 2004]
pH optimum in Parageobacillus thermantarcticus: 6 [Lama 2004]
Temperature optimum in Parageobacillus thermantarcticus: 70 °C [Lama 2004]
pI in Parageobacillus thermantarcticus: 4.2 [Lama 2004]
Thermal stability in Parageobacillus thermantarcticus: 60 °C (1 h, stable) [Lama 2004]

References:
[Hirata 1996] Hirata, K.; Nakahara, Y.; Kimura, Y.; Funatsu, G. Purification and some properties of a beta-xylosidase and an alpha-fucosidase from apple snails (Pomacea canaliculata) (1996), Biosci. Biotechnol. Biochem., 60, 249-254.
[Bachmann 1989] Bachmann, S.L.; McCarthy, A.J. Purification and characterization of a thermostable beta-xylosidase from Thermomonospora fusca (1989), J. Gen. Microbiol., 135, 293-299.
[Deshpande 1986] Deshpande, V.; Lachke, A.; Mishra, C.; Keskar, S.; Rao, M. Mode of action and properties of xylanase and beta-xylosidase from Neurospora crassa (1986), Biotechnol. Bioeng., 28, 1832-1837.
[Chinen 1982] Chinen, I.; OOuchi, K.; Tamaki, H.; Fukuda, N. Purification and properties of thermostable beta-xylosidase from immature stalks of Saccharum officinarum L. (sugar cane) (1982), J. Biochem., 92, 1873-1881.
[Lama 2004] Lama, L.; Calandrelli, V.; Gambacorta, A.; Nicolaus, B. Purification and characterization of thermostable xylanase and beta-xylosidase by the thermophilic bacterium Bacillus thermantarcticus (2004), Res. Microbiol., 155, 283-289.
[Martinez 2004] Martinez, G.A.; Chaves, A.R.; Civello, P.M. beta-Xylosidase activity and expression of a beta-xylosidase gene during strawberry fruit ripening (2004), Plant Physiol. Biochem., 42, 89-96.
[Basaran 2008] Basaran, P.; Ozcan, M. Characterization of beta-xylosidase enzyme from a Pichia stipitis mutant (2008), Biores. Technol., 99, 38-43.
[Iembo 2006] Iembo, T.; Azevedo, M.O.; Bloch, C.J.; Filho, E.X. Purification and partial characterization ?f a new ?-xylosidase from Humicola grisea var. thermoidea (2006), World J. Microbiol. Biotechnol., 22, 475-479.
[Mozolowski 2009] Mozolowski, G.; Connerton, I. Characterization of a highly efficient heterodimeric xylosidase from Humicola insolens (2009), Enzyme Microb. Technol., 45, 436-442.
[Guerfali 2009] Guerfali, M.; Maalej, I.; Gargouri, A.; Belghith, H. Catalytic properties of the immobilized Talaromyces thermophilus beta-xylosidase and its use for xylose and xylooligosaccharides production (2009), J. Mol. Catal. B, 57, 242-249.
[Muzard 2009] Muzard, M.; Aubry, N.; Plantier-Royon, R.; ODonohue, M.; Remond, C. Evaluation of the transglycosylation activities of a GH 39 beta-D-xylosidase for the synthesis of xylose-based glycosides (2009), J. Mol. Catal. B, 58, 1-5.
[Lagaert 2010] Lagaert, S.; Pollet, A.; Delcour, J.A.; Lavigne, R.; Courtin, C.M.; Volckaert, G. Substrate specificity of three recombinant alpha-L-arabinofuranosidases from Bifidobacterium adolescentis and their divergent action on arabinoxylan and arabinoxylan oligosaccharides (2010), Biochem. Biophys. Res. Commun., 402, 644-650.
[Geng 2017] Geng, A.; Wang, H.; Wu, J.; Xie, R.; Sun, J. Characterization of a beta-xylosidase from Clostridium clariflavum and its application in xylan hydrolysis (2017), BioResources, 12, 9253-9262 .
[Zhang 2018] Zhang, J.; Cui, T.; Li, X. Screening and identification of an Enterobacter ludwigii strain expressing an active beta-xylosidase (2018), Ann. Microbiol., 68, 261-271 .
[Huang 2019] Huang, Y.; Zheng, X.; Pilgaard, B.; Holck, J.; Muschiol, J.; Li, S.; Lange, L. Identification and characterization of GH11 xylanase and GH43 xylosidase from the chytridiomycetous fungus, Rhizophlyctis rosea (2019), Appl. Microbiol. Biotechnol., 103, 777-791 .
[Kim 2018] Kim, D.; Lim, H.; Lee, K.; Hwang, I. Identification of a new 1,4-beta-D-xylosidase Pae1263 from the whole genome sequence of Paenibacillus terrae HPL-003 (2018), Biotechnol. Bioprocess Eng., 23, 168-175 .
[Dong 2019] Dong, B.; Luo, H.; Liu, B.; Li, W.; Ou, S.; Wu, Y.; Zhang, X.; Pang, X.; Zhang, Z. BcXyl, a beta-xylosidase isolated from Brunfelsia calycina flowers with anthocyanin-beta-glycosidase activity (2019), Int. J. Mol. Sci., 20, 1423 .
[Li 2018b] Li, Q.; Wu, T.; Zhao, L.; Pei, J.; Wang, Z.; Xiao, W. Highly efficient biotransformation of Astragaloside IV to cycloastragenol by sugar-stimulated beta-glucosidase and beta-xylosidase from Dictyoglomus thermophilum (2018), J. Microbiol. Biotechnol., 29, 1882-1893.